A lipid-related gene of Rattus norvegicus (LIPID MAPS Proteome Database).

Summary: mouse homolog associates with peripheral-type benzodiazepine receptor and the regulatory subunit RIalpha of PKA [RGD, Feb 2006]
Function: Involved in the maintenance of Golgi structure by interacting with giantin, affecting protein transport between the endoplasmic reticulum and Golgi. Involved in hormone-induced steroid biosynthesis in testicular Leydig cells (By similarity)
Similarity: Contains 1 ACB (acyl-CoA-binding) domain
Similarity: Contains 1 GOLD domain. {ECO:0000255 PROSITE- ProRule:PRU00096}.
Subcellular Location: Golgi apparatus membrane ; Peripheral membrane protein ; Cytoplasmic side {ECO:0000250}. Mitochondrion . Note=Also mitochondrial (via its interaction with PBR)
Subunit: Interacts with the C-terminal cytoplasmic domain of giantin/GOLGB1. Interacts with PBR and PKA regulatory subunit RI- alpha. Does not interact with PKA regulatory subunit RI-beta nor PKA regulatory subunit RII-alpha (By similarity)
GO function: fatty-acyl-CoA binding (IEA)
GO process: steroid biosynthetic process (IEA); transport (IEA)
GO component: Golgi membrane (IDA); integral component of membrane (IEA); mitochondrion (IEA)
Domains: Acyl-CoA-binding protein, ACBP; Acyl-CoA-binding protein, ACBP, conserved site; FERM/acyl-CoA-binding protein, 3-helical bundle; GOLD

Together, these records describe Acbd3, acyl-CoA binding domain containing 3 (Rattus norvegicus).